Pathway figure: Bioinformatics Analysis of miR-124-3p and Its Downstream Targeted Genes(A) The genetic interaction network of miR-124-3p built by Biovista Vizit
Paper: Increased Microglial Exosomal miR-124-3p Alleviates Neurodegeneration and Improves Cognitive Outcome after rmTBI. Xintong Ge, et al. Mol Ther. 2020 Feb 5;28(2):503-522. PMC7001001, Figure 4
Automatic matches of the figure's words to Homo sapiens gene names (unchecked): ROCK1, RYR2, CAPN1, GSN, GRB2, SGMS1, ANXA4, RELA, CTNND1, ITGB1, CAV1, FURIN, FLOT2, FMR1, SHC1, FZD5

Caption: Bioinformatics Analysis of miR-124-3p and Its Downstream Targeted Genes(A) The genetic interaction network of miR-124-3p built by Biovista Vizit. There are 22 possible targeted genes of miR-124-3p associated with neurodegeneration and amyloid deposition. Rela is one of the core genes connected with other genes in the network. (B) KEGG analysis for the predicted miR-124-3p targeted genes using Cytoscape software. Note that Rela is the only gene that was involved in all the top three enriched signaling pathways (neurotrophin signaling pathway, focal adhesion, and cAMP signaling pathway) regulated by the 22 neurodegeneration-associated miR-124-3p targeted genes.
